# cell surface-sugar biosynthetic glycosyltransferase, Ssg hypothetical protein (ssg, PA5001)

Organism: Pseudomonas aeruginosa PAO1
Location: Cytoplasmic
General function: lipopolysaccharide biosynthetic process